PTPRO: innate immunity interactions
Curated in InnateDB. Organism: Homo sapiens.

PTPRO interacts with EGR1 (physical association; PTPRO dna). chromatin immunoprecipitation assay, prostate cancer cell line, PMID 19032775